MNXR180727: acyl-CoA: diacylglycerol acyltransferase (18:1(9Z))

Reaction: (9Z)-octadecenoyl-CoA (MNXM1364155) + 1,2-Diacyl-sn-glycerol (1-(9Z)-octadecenoyl,2-(11Z)-octadecenoyl, 18:1(9Z)/18:1(11Z)) (MNXM145573) = CoA (MNXM727276) + TG(18:1(9Z)/18:1(11Z)/18:1(9Z))[iso3] (MNXM85618)
Not balanced or not checked.
Compounds:
- (9Z)-octadecenoyl-CoA (MNXM1364155; chebi:57387), C39H64N7O17P3S, charge -4, SMILES CCCCCCCC/C=C\CCCCCCCC(=O)SCCNC(=O)CCNC(=O)[C@H](O)C(C)(C)COP(=O)([O-])OP(=O)([O-])OC[C@H]1O[C@@H](N2C=NC3=C2N=CN=C3N)[C@H](O)[C@@H]1OP(=O)([O-])[O-]
- 1,2-Diacyl-sn-glycerol (1-(9Z)-octadecenoyl,2-(11Z)-octadecenoyl, 18:1(9Z)/18:1(11Z)) (MNXM145573; biggM:12dgr1819Z18111Z)
- CoA (MNXM727276; chebi:57287), C21H32N7O16P3S, charge -4, SMILES CC(C)(COP(=O)([O-])OP(=O)([O-])OC[C@H]1O[C@@H](N2C=NC3=C2N=CN=C3N)[C@H](O)[C@@H]1OP(=O)([O-])[O-])[C@@H](O)C(=O)NCCC(=O)NCCS
- TG(18:1(9Z)/18:1(11Z)/18:1(9Z))[iso3] (MNXM85618; chebi:88970), C57H104O6, charge 0, SMILES CCCCCC/C=C\CCCCCCCCCC(=O)OC(COC(=O)CCCCCCC/C=C\CCCCCCCC)COC(=O)CCCCCCC/C=C\CCCCCCCC

The same reaction in each source database:
- ModelSEED rxn34832 (acyl-CoA: diacylglycerol acyltransferase (18:1(9Z)); R_ACOADAGAT1819Z18111Z1819Z): Oleoyl-CoA + 1,2-Diacyl-sn-glycerol (1-(9Z)-octadecenoyl,2-(11Z)-octadecenoyl, 18:1(9Z)/18:1(11Z)) = CoA + Triacylglycerol (18:1(9Z)/18:1(11Z)/18:1(9Z))
